Reaction: trans,trans-Farnesyl diphosphate <-> Diphosphate + delta-Selinene (SABIO-RK)

Abies grandis: (+)-delta-selinene synthase (EC 4.2.3.76), ag4 (O64404). Source: Sesquiterpene synthases from grand fir (Abies grandis). Comparison of constitutive and wound-induced activities, and cDNA isolation, characterization, and bacterial expression of delta-selinene synthase and gamma-humulene synthase (PMID 9442047).
  trans,trans-Farnesyl diphosphate => Diphosphate + delta-Selinene; tissue stem; cofactor Mn2+; recombinant; pH 7.3, 31 °C; Km(Mn2+) 2.5e-05 M
  trans,trans-Farnesyl diphosphate => Diphosphate + delta-Selinene; tissue stem; cofactor Mg2+; recombinant; pH 7.3, 31 °C; Km(Mg2+) 0.000125 M
  trans,trans-Farnesyl diphosphate => Diphosphate + delta-Selinene; tissue stem; cofactor Mg2+; recombinant; pH 7.3, 31 °C; Km(trans,trans-Farnesyl diphosphate) 1.5e-06 M